TLR3 signaling complex
Homo sapiens, CORUM

Upon stimulation with dsRNA TLR3 induces TRAF6, TAK1, and TAB2 translocation from the membrane to the cytosol, forming a unique receptor complex that leads to activation of NFkappaB and MAP kinase.

Synonyms: MAP3K7-TAB2-TLR3-TRAF6 complex; TLR3-TAK1-TAB2-TRAF6 complex
Functions: pattern recognition receptor signaling pathway; toll-like receptor signaling pathway; regulation of defense response; toll-like receptor 3 signaling pathway; response to dsRNA; positive regulation of MAPK cascade; innate immune response; positive regulation of NF-kappaB transcription factor activity
Cell line: HEK293 cells, poly(I-C) stimulated
Purification: anti tag coimmunoprecipitation; pull down
Reference: PMID 12609980

Subunits (4):
- TAB2 (TGF-beta activated kinase 1 (MAP3K7) binding protein 2): TGF-beta-activated kinase 1 and MAP3K7-binding protein 2
- TRAF6 (TNF receptor associated factor 6): TNF receptor-associated factor 6
- MAP3K7 (mitogen-activated protein kinase kinase kinase 7): Mitogen-activated protein kinase kinase kinase 7
- TLR3 (toll like receptor 3): Toll-like receptor 3
